Equation: alpha-D-ribose 1,5-bisphosphate + ATP = 5-phospho-alpha-D-ribose 1-diphosphate + ADP
Participants:
- alpha-D-ribose 1,5-bisphosphate [α-D-ribose 1,5-bisphosphate(4−)]: CHEBI:68688; formula C5H8O11P2, charge -4; SMILES O=P([O-])([O-])OC[C@H]1O[C@H](OP(=O)([O-])[O-])[C@H](O)[C@@H]1O
- ATP [ATP(4−)]: CHEBI:30616; formula C10H12N5O13P3, charge -4; SMILES Nc1ncnc2c1ncn2[C@@H]1O[C@H](COP(=O)([O-])OP(=O)([O-])OP(=O)([O-])[O-])[C@@H](O)[C@H]1O
- 5-phospho-alpha-D-ribose 1-diphosphate [5-O-phosphonato-α-D-ribofuranosyl diphosphate(5−)]: CHEBI:58017; formula C5H8O14P3, charge -5; SMILES O=P([O-])([O-])OC[C@H]1O[C@H](OP(=O)([O-])OP(=O)([O-])[O-])[C@H](O)[C@@H]1O
- ADP [ADP(3−)]: CHEBI:456216; formula C10H12N5O10P2, charge -3; SMILES Nc1ncnc2c1ncn2[C@@H]1O[C@H](COP(=O)([O-])OP(=O)([O-])[O-])[C@@H](O)[C@H]1O
Reaction SMILES (left to right): O=P([O-])([O-])OC[C@H]1O[C@H](OP(=O)([O-])[O-])[C@H](O)[C@@H]1O.NC1=NC=NC2=C1N=CN2[C@@H]1O[C@H](COP(=O)([O-])OP(=O)([O-])OP(=O)([O-])[O-])[C@@H](O)[C@H]1O>>O=P([O-])([O-])OC[C@H]1O[C@H](OP(=O)([O-])OP(=O)([O-])[O-])[C@H](O)[C@@H]1O.NC1=NC=NC2=C1N=CN2[C@@H]1O[C@H](COP(=O)([O-])OP(=O)([O-])[O-])[C@@H](O)[C@H]1O
Status: approved, chemically balanced.

Enzymes curated in Swiss-Prot (40 proteins, 40 organisms):
- Escherichia coli (strain K12): phnN (P16690; experimental; PMID:12700258)
- Achromobacter xylosoxidans (strain A8): phnN (E3HQ85; by sequence model)
- Acidiphilium cryptum (strain JF-5): phnN (A5G2M7; by sequence model)
- Agrobacterium fabrum (strain C58 / ATCC 33970) (Agrobacterium tumefaciens (strain C58)): phnN (A9CKM5; by sequence model)
- Azorhizobium caulinodans (strain ATCC 43989 / DSM 5975 / JCM 20966 / LMG 6465 / NBRC 14845 / NCIMB 13405 / ORS 571): phnN (A8IA58)
- Azotobacter vinelandii (strain DJ / ATCC BAA-1303): phnN (C1DLT0; by sequence model)
- Bradyrhizobium diazoefficiens (strain JCM 10833 / BCRC 13528 / IAM 13628 / NBRC 14792 / USDA 110): phnN (Q89V30; by sequence model)
- Brucella abortus biovar 1 (strain 9-941): phnN (Q57D38; by sequence model)
- Brucella melitensis biotype 2 (strain ATCC 23457): phnN (C0RJ73; by sequence model)
- Burkholderia mallei (strain SAVP1): phnN (A1V0B1; by sequence model)
- Burkholderia pseudomallei (strain K96243): phnN (Q63R14; by sequence model)
- Chelativorans sp. (strain BNC1): phnN (Q11C47; by sequence model)
- Chromobacterium violaceum (strain ATCC 12472 / DSM 30191 / JCM 1249 / CCUG 213 / NBRC 12614 / NCIMB 9131 / NCTC 9757 / MK): phnN (Q7NWY0; by sequence model)
- Cupriavidus necator (strain ATCC 17699 / DSM 428 / KCTC 22496 / NCIMB 10442 / H16 / Stanier 337) (Ralstonia eutropha): phnN (Q0K3R9)
- Cupriavidus pinatubonensis (strain JMP 134 / LMG 1197) (Cupriavidus necator (strain JMP 134)): phnN (Q46UT0)
- Cupriavidus taiwanensis (strain DSM 17343 / BCRC 17206 / CCUG 44338 / CIP 107171 / LMG 19424 / R1) (Ralstonia taiwanensis (strain LMG 19424)): phnN (B2AIF3)
- Desulfomicrobium baculatum (strain DSM 4028 / VKM B-1378 / X) (Desulfovibrio baculatus): phnN (C7LNQ3; by sequence model)
- Dickeya zeae (strain Ech586) (Dickeya dadantii (strain Ech586)): phnN (D2C357; by sequence model)
- Enterobacter lignolyticus (strain SCF1): phnN (E3G1M3; by sequence model)
- Escherichia coli (strain SMS-3-5 / SECEC): phnN (B1LPR3; by sequence model)
- Escherichia coli O157:H7: phnN (Q8X5P4; by sequence model)
- Janthinobacterium sp. (strain Marseille) (Minibacterium massiliensis): phnN (A6SU94)
- Klebsiella pneumoniae subsp. pneumoniae (strain ATCC 700721 / MGH 78578): phnN (A6TH13; by sequence model)
- Laribacter hongkongensis (strain HLHK9): phnN (C1D7Y5)
- Methylobacterium radiotolerans (strain ATCC 27329 / DSM 1819 / JCM 2831 / NBRC 15690 / NCIMB 10815 / 0-1): phnN (B1LY53; by sequence model)
- Pantoea vagans (strain C9-1) (Pantoea agglomerans (strain C9-1)): phnN (E1SHE4; by sequence model)
- Pectobacterium atrosepticum (strain SCRI 1043 / ATCC BAA-672) (Erwinia carotovora subsp. atroseptica): phnN (Q6D9W6; by sequence model)
- Pectobacterium parmentieri (strain WPP163) (Pectobacterium wasabiae (strain WPP163)): phnN (D0KG93; by sequence model)
- Pseudofrankia inefficax (strain DSM 45817 / CECT 9037 / DDB 130130 / EuI1c) (Frankia inefficax): phnN (E3J0E1; by sequence model)
- Pseudomonas fluorescens (strain SBW25): phnN (C3K5M3; by sequence model)
- Pseudomonas paraeruginosa (strain DSM 24068 / PA7) (Pseudomonas aeruginosa (strain PA7)): phnN (A6V255; by sequence model)
- Psychromonas ingrahamii (strain DSM 17664 / CCUG 51855 / 37): phnN (A1T0U7; by sequence model)
- Rhizobium etli (strain CIAT 652): phnN (B3PXI8; by sequence model)
- Rhodopseudomonas palustris (strain ATCC BAA-98 / CGA009): phnN (Q6NBY8; by sequence model)
- Roseobacter denitrificans (strain ATCC 33942 / OCh 114) (Erythrobacter sp. (strain OCh 114)) (Roseobacter denitrificans): phnN (Q16A32)
- Ruegeria sp. (strain TM1040) (Silicibacter sp.): phnN (Q1GL02; by sequence model)
- Salmonella arizonae (strain ATCC BAA-731 / CDC346-86 / RSK2980): phnN (A9MGI9; by sequence model)
- Shigella dysenteriae serotype 1 (strain Sd197): phnN (Q329H3; by sequence model)
- Thiobacillus denitrificans (strain ATCC 25259 / T1): phnN (Q3SGK8; by sequence model)
- Yersinia pestis: phnN (Q7CKG8; by sequence model)

Literature: PMID:12700258

Enzyme classification: EC 2.7.4.23, ribose 1,5-bisphosphate phosphokinase
Gene Ontology function: GO:0033863 ribose 1,5-bisphosphate phosphokinase activity
Cross-references: MetaCyc RXN0-1401; KEGG R06836; EcoCyc RXN0-1401
Rhea entry RHEA:20109.
